SWI3 (SGD:S000003712)
GO-CAM causal activity model. Organism: Saccharomyces cerevisiae S288C.

Annotated activities:
- SWI3 has DNA binding [direct assay: PMID 16461455]
- SWI3 has histone binding; input HTA2 [physical interaction: PMID 17496903]
- SWI3 has histone binding; input HTB2 [physical interaction: PMID 17496903]
- SWI3 has histone binding; input HTA1 [physical interaction: PMID 17496903]
- SWI3 has histone binding; input HTB1 [physical interaction: PMID 17496903]
- SWI3 acts in chromatin remodeling [direct assay: PMID 8016655]
- SWI3 acts in positive regulation of mating type switching [mutant phenotype: PMID 6436497]
- SWI3 acts in positive regulation of transcription by RNA polymerase II [mutant phenotype: PMID 3542227]
Other statements:
- SWI3 (located in cytosol) [direct assay: PMID 22932476]
- SWI3 (located in nucleus) [direct assay: PMID 1339306]
- SWI3 (part of SWI/SNF complex) [mutant phenotype: PMID 8159677]